Proposed SLCO1B3-related mechanisms of anticancer drug resistance
The Emerging Role of the SLCO1B3 Protein in Cancer Resistance. Ruipu Sun, et al. Protein Pept Lett. 2020 Dec;27(1):17-29. PMC6978646, Figure 3

Proposed SLCO1B3-related mechanisms of anticancer drug resistance. ① Loss of Lt-SLCO1B3 contributes to taxane resistance. Taxane anticancer agents, which suppress microtubule dynamics and result in cell death by apoptosis, are the substrates of SLCO1B3. Downregulated SLCO1B3 may cause less disposition of taxane, leading to subsequent resistance. ② Overexpression of Ct-SLCO1B3. Overexpressed Ct-SLCO1B3 alters the p53-dependent signaling pathway which cause reduced p53, P21WAF1, and PUMA expression. Additionally, Ct-SLCO1B3 has minimal transport function and leads to decreased disposition of anticancer drugs. ③ Overexpression of Lt-SLCO1B3 works against ADT therapy in prostate cancer. Intraprostatic testosterone concentration is decreased during androgen deprivation therapy due to the inhibited production of testosterone by testes. In the testosterone scavenging mechanism, testosterone enters into prostate tumor cells not only through SLCO1B3 transporters but also through simple diffusion. A positive feedback mechanism may induce the expression of SLCO1B3 to increase the testosterone intake of prostate tumor cells. In SLCO1B3-overexpressed prostate cells, more testosterone is influxed into cells. ④ Genetic variations of SLCO1B3 affect its transportation function. The expression of SLCO1B3 may be regulated by Hepatocyte Nuclear Factor (HNF) 3β, DNA methylation, and HIF-1α that varies depending on tissues types. The red down arrow represents the reduction of these molecules. The red up arrow represents the increase of these molecules. The black down arrow represents the reduction of these drugs. The black up arrow represents the increase of these drugs.
